EC 3.1.26.10: ribonuclease IX (BRENDA)
Reaction: endonucleolytic cleavage of poly(U) or poly(C) to fragments terminated by 3'-hydroxy and 5'-phosphate groups
Class: Hydrolases > Acting on ester bonds > Endoribonucleases producing 5'-phosphomonoesters
Synonyms: EC-RNase, pancreatic-type ribonuclease, poly(U)- and poly(C)-specific endoribonuclease, RNase 1

Protein:
- homometabolous insect; Ceratitis capitata [Sideris 1987, Laliloti 1992, Sideris 1992]
- human; Homo sapiens [Landre 2002]
- yeast, strain W303alpha; Saccharomyces cerevisiae [Lalioti 1997]

Natural substrates and products:
- mRNA + H2O -> ?; Saccharomyces cerevisiae [Lalioti 1997]
- mRNA + H2O -> ? (control of protein synthesis in eucaryotes); Ceratitis capitata [Sideris 1987]
- mRNA + H2O -> ? (translational control); Ceratitis capitata [Laliloti 1992]

Substrates and products:
- endowed with non-digestive functions and involved in vascular homeostasis; Homo sapiens [Landre 2002]
- no catalytic activity observed with tRNA and double stranded substrates, little or no reaction with poly(A), poly(I), poly(G), poly(dG)xpoly(dG-dC), and poly(dG-dC)xpoly(dG-dC); Saccharomyces cerevisiae [Lalioti 1997]
- specifically degrades poly(U) and poly(C), fails to degrade other single-stranded homopolyribonucleotides; Ceratitis capitata [Sideris 1987]
- mRNA + H2O -> ? (mRNA obtained from in vitro transcription); Saccharomyces cerevisiae [Lalioti 1997]
- poly(C) x (dG)12-18 polynucleotide template primer + H2O -> ?; Saccharomyces cerevisiae [Lalioti 1997]
- poly(C) x (dG)12-18 polynucleotide template primer + H2O -> ? (due to the presence of the poly(C) tail); Ceratitis capitata [Laliloti 1992]
- RNA + H2O -> ? (RNA isolated from six-day-old larvae or rat liver); Ceratitis capitata [Sideris 1987]
- rRNA + H2O -> ? (26S, 18S and 5S rRNA, processing of rRNA, naked rRNA molecules are sensitive to the purified enzyme, enzyme has no activity to the ribosome integrated rRNA); Saccharomyces cerevisiae [Lalioti 1997]
- synthetic homopolynucleotide + H2O -> ?; Ceratitis capitata [Sideris 1992]
- synthetic homopolynucleotide + H2O -> ? (acts on poly(U) and poly(C) with a higher affinity for the latter); Ceratitis capitata, Saccharomyces cerevisiae, Homo sapiens [Sideris 1987, Laliloti 1992, Lalioti 1997, Landre 2002]

Metals and ions:
- Ba2+ (strong stimulation of enzyme activity); Ceratitis capitata [Laliloti 1992]
- Ca2+ (strong stimulation of enzyme activity); Ceratitis capitata [Laliloti 1992]
- Cs+ (rather weak stimulation); Ceratitis capitata [Laliloti 1992]
- K+ (dependent on the concentration, optimum activity at 30-50 mM); Ceratitis capitata [Sideris 1987]
- K+ (optimum enzyme activity at 50-100 mM); Saccharomyces cerevisiae [Lalioti 1997]
- Mg2+ (optimum enzyme activity at 0.3-0.5 mM); Saccharomyces cerevisiae [Lalioti 1997]
- Mn2+ (strong stimulation of enzyme activity); Ceratitis capitata [Laliloti 1992]

Inhibitors (-):
- not inhibited by the placental RNase inhibitor; Ceratitis capitata [Sideris 1987]
- Al3+ (strong inhibition); Ceratitis capitata [Laliloti 1992]
- HP-RNase antibody; Homo sapiens [Landre 2002]
- Mg2+ (1 mM reduces activity by 15%); Ceratitis capitata [Sideris 1987]
- placental RNase inhibitor; Homo sapiens [Landre 2002]
- Zn2+ (strong inhibition); Ceratitis capitata [Laliloti 1992]

Specific activity:
- final specific activity of approximately 1500000 U/mg, 1 unit is the amount of enzyme producing 0.1 A260 acid-soluble material in 30 min at 30°C from poly(U); Ceratitis capitata [Laliloti 1992]
- final specific activity of approximately 1500000 U/mg, 1 unit is the amount of enzyme producing 0.1 A260 acid-soluble material in 30 min at 40°C from poly(U); Saccharomyces cerevisiae [Lalioti 1997]
- specific activity 1000000 U/mg, 1 unit is the amount of enzyme producing 0.1 A260 acid-soluble material in 30 min at 30°C under standard assay conditions; Ceratitis capitata [Sideris 1987]
- storage at 80°C does not modify the specific activity of the purified protein; Ceratitis capitata [Laliloti 1992]

Localisation:
- cytoplasm; Ceratitis capitata [Sideris 1992]

Source tissue:
- artery; Homo sapiens [Landre 2002]
- EAhy 926 cell; Homo sapiens [Landre 2002]
- endothelium (immortalized umbilical vein endothelial cells EaHy 926); Homo sapiens [Landre 2002]
- HPEC cell; Homo sapiens [Landre 2002]
- HuMMEC cell; Homo sapiens [Landre 2002]
- HUVEC cell; Homo sapiens [Landre 2002]
- larva; Ceratitis capitata [Sideris 1987, Laliloti 1992, Sideris 1992]
- lung cell line (HuLEC cell); Homo sapiens [Landre 2002]
- placenta; Homo sapiens [Landre 2002]

Subunits:
- monomer (1 * 25000, SDS-PAGE); Ceratitis capitata [Sideris 1987]
- monomer (1 * 29000, SDS-PAGE); Saccharomyces cerevisiae [Lalioti 1997]
- monomer (1 * 34000, SDS-PAGE); Ceratitis capitata [Laliloti 1992]

Molecular weight:
- 18000-26000 Da (molecular heterogeneity due to different degrees of N-glycosylation, SDS-PAGE); Homo sapiens [Landre 2002]
- 25000 Da (gel filtration); Ceratitis capitata [Sideris 1987]
- 29000 Da (SDS-PAGE); Saccharomyces cerevisiae [Lalioti 1997]
- 34000 Da (SDS-PAGE); Ceratitis capitata [Laliloti 1992, Sideris 1992]

pH optimum:
- 5.5-7; Saccharomyces cerevisiae [Lalioti 1997]
- 7-9 (Tris-HCl buffer); Ceratitis capitata [Sideris 1987]

pH range:
- 4-7.5; Saccharomyces cerevisiae [Lalioti 1997]

Temperature range:
- 10-60 °C; Saccharomyces cerevisiae [Lalioti 1997]

pI:
- 7.5; Saccharomyces cerevisiae [Lalioti 1997]

Thermal stability:
- 60-65 °C (thermolabile, practically loses most of its activity after 10 min at 60°C, at 65°C enzyme is almost inactivated within the first min, at 99°C it is completely inactive right from the beginning); Ceratitis capitata [Sideris 1987]

Stability:
- very unstable, DTT, GSH or 2-mercaptoethanol stabilizes; Ceratitis capitata [Sideris 1987]

Storage:
- -80°C, storage does not modify the specific activity of the purified protein; Ceratitis capitata [Laliloti 1992]

Names used:
- EC-RNase; Homo sapiens [Landre 2002]
- pancreatic-type ribonuclease; Homo sapiens [Landre 2002]
- RNase 1; Homo sapiens [Landre 2002]

References:
[Sideris 1987] Sideris, D.C.; Fragoulis, E.G. Purification and characterization of a ribonuclease specific for poly(U) and poly(C) from the larvae of Ceratitis capitata (1987), Eur. J. Biochem., 164, 309-315.
[Laliloti 1992] Laliloti, V.S.; Sideris, D.C.; Fragoulis, E.G. Further characterization of a poly(U), poly(C) ribonuclease from the insect Ceratitis capitata (1992), Insect Biochem. Mol. Biol., 22, 125-135.
[Sideris 1992] Sideris, D.C.; Kuehn, S.; Fragoulis, E.G. Preparation of monoclonal antibodies against a poly(U), poly(C) specific ribonuclease prepared from the insect Ceratitis capitata (1992), Biochem. Int., 27, 25-35.
[Lalioti 1997] Lalioti, V.S.; Ballesta, J.P.G.; Fragoulis, E.G. Purification and characterization of a novel poly(U), poly(C) ribonuclease from Saccharomyces cerevisiae (1997), Biochim. Biophys. Acta, 1342, 62-72.
[Landre 2002] Landre, J.B.P.; Hewett, P.W.; Olivot, J.M.; Friedl, P.; Ko, Y.; Sachinidis, A.; Moenner, M. Human endothelial cells selectively express large amounts of pancreatic-type ribonuclease (RNase 1) (2002), J. Cell. Biochem., 86, 540-552.